Organism: Rhodobacter capsulatus (strain ATCC BAA-309 / NBRC 16581 / SB1003)

Member: Lyso-ornithine lipid O-acyltransferase, gene olsA (RCAP_rcc02997), UniProt D5AQD5, EC 2.3.1.270, 2.3.1.n4
  a lyso-ornithine lipid + a fatty acyl-[ACP] => an N(2)-[(3R)-3-(acyloxy)acyl]-L-ornithine lipid + holo-[ACP] [RHEA:55760]
  a fatty acyl-[ACP] + a 1-acyl-sn-glycero-3-phosphate = a 1,2-diacyl-sn-glycero-3-phosphate + holo-[ACP] [RHEA:42296] PMID:17921310
  Location: Membrane; Single-pass membrane protein
  Evidence for the pathway: experimental (PMID:16856942)
Member: L-ornithine N(alpha)-acyltransferase, gene olsB (RCAP_rcc02998), UniProt D5AQD6, EC 2.3.2.30
  a (3R)-hydroxyacyl-[ACP] + L-ornithine => a lyso-ornithine lipid + holo-[ACP] + H(+) [RHEA:20633]
  Function: Catalyzes the first step in the biosynthesis of ornithine lipids, which are phosphorus-free membrane lipids (Probable). Catalyzes the 3-hydroxyacyl-acyl carrier protein-dependent acylation of ornithine to form lyso-ornithine lipid (LOL) (By similarity).
  Evidence for the pathway: experimental (PMID:16856942)

Pathway: Lipid metabolism in Rhodobacter capsulatus (strain ATCC BAA-309 / NBRC 16581 / SB1003).
